MNXR122977: RXN-9756.c

Reaction: (3-aminopropyl)dimethylsulfanium (MNXM11412) + CO2 (MNXM13) = H(+) (MNXM1) + S-methyl-L-methionine (MNXM681265)
Mass and charge balanced.
Compounds:
- (3-aminopropyl)dimethylsulfanium (MNXM11412; metacycM:CPD-10471), C5H15NS, charge 2, SMILES C[S+](C)CCC[NH3+]
- CO2 (MNXM13; chebi:16526), CO2, charge 0, SMILES O=C=O
- H(+) (MNXM1; mnx:PROTON), H, charge 1, SMILES [H+]
- S-methyl-L-methionine (MNXM681265; chebi:58252), C6H14NO2S, charge 1, SMILES C[S+](C)CC[C@H]([NH3+])C(=O)[O-]
EC numbers: 4.1.1.M23

The same reaction in each source database:
- MetaCyc RXN-9756: S-methyl-L-methionine + H+ => (3-aminopropyl)dimethylsulfanium + CO2
- ModelSEED rxn25817 (RXN-9756.c): H+ + S-Methyl-L-methionine = CO2 + DMSP-amine
